DNA polymerase II (polB, PA1886); also called Pol II

Organism: Pseudomonas aeruginosa PAO1
Location: Cytoplasmic
General function: Involved in nucleotide binding
Specific function: Thought to be involved in DNA repair and/or mutagenesis

Reactions:
Deoxynucleoside triphosphate + DNA <=> Pyrophosphate
Deoxynucleoside triphosphate + DNA(n) => Pyrophosphate + DNA(n+1)

Metabolites:
Pyrophosphate

Gene Ontology:
Function: binding; catalytic activity; DNA binding; DNA polymerase activity; DNA-directed DNA polymerase activity; nucleic acid binding; nucleotide binding; nucleotidyltransferase activity; transferase activity; transferase activity, transferring phosphorus-containing groups
Process: cellular macromolecule metabolic process; cellular nitrogen compound metabolic process; DNA metabolic process; DNA replication; macromolecule metabolic process; metabolic process; nitrogen compound metabolic process; nucleobase, nucleoside, nucleotide and nucleic acid metabolic process